Pathway figure: Network of biglycan signaling in osteoblast differentiation and stabilizing role of biglycan in skeletal muscle
Paper: Biglycan. Madalina V. Nastase, et al. J Histochem Cytochem. 2012 Dec;60(12):963-975. PMC3527886, Figure 2
Automatic matches of the figure's words to Homo sapiens gene names (unchecked): SMAD5, SMAD1, SMAD4, SMAD2, SMAD3, CTNNB1, WNT3A

Caption: Network of biglycan signaling in osteoblast differentiation and stabilizing role of biglycan in skeletal muscle. In bone, biglycan stimulates the BMP/TGFβ pathways, leading to the transcription of osteoblast-related genes and osteoblast differentiation. By binding to the Wnt3a ligand and its receptor LRP6, biglycan potentiates the Wnt/β-catenin signaling pathway, thereby further contributing to osteoblast differentiation. In skeletal muscle, biglycan associates with the dystrophin-glycoprotein complex and contributes to its stability and to muscular integrity. For further details, refer to the text. Abbreviations used in the figure: BMP, bone morphogenic protein; BMP-R, bone morphogenic protein receptor; Cbfa1, core binding factor α1; FZ, Frizzled receptor; LRP, low-density lipoprotein receptor–related protein; nNOS, neuronal nitric oxide synthase; TCF, lymphoid enhancer binding factor/T-cell–specific factor; TGFβ, transforming growth factor β; TGFβ-R, transforming growth factor β receptor; Wnt, Wingless and Int.
